protoporphyrinogen-IX:oxygen oxidoreductase
KEGG reaction R03222

Equation
Protoporphyrinogen IX + 3 Oxygen <=> Protoporphyrin + 3 Hydrogen peroxide

Compounds
- Oxygen (C00007, O2)
- Hydrogen peroxide (C00027, H2O2)
- Protoporphyrinogen IX (C01079, C34H40N4O4)
- Protoporphyrin (C02191, C34H34N4O4)

Substrate-product pairs
- Protoporphyrinogen IX / Protoporphyrin (RC00885)
- Oxygen / Hydrogen peroxide (RC02755)

Pathways
- Porphyrin metabolism (map00860)
- Metabolic pathways (map01100)
- Biosynthesis of secondary metabolites (map01110)
- Biosynthesis of cofactors (map01240)

Modules
- Heme biosynthesis, plants and bacteria, glutamate => heme (M00121)
- Heme biosynthesis, animals and fungi, glycine => heme (M00868)

Enzymes
- protoporphyrinogen oxidase (EC 1.3.3.4)

Orthologs
- protoporphyrinogen/coproporphyrinogen III oxidase (PPOX, hemY, K00231): human PPOX; budding yeast HEM14; Arabidopsis PPOX, HEMG2

Comment
- multi-step reaction

Cross-references
- RHEA: 25579
